Organism: Klebsiella pneumoniae subsp. pneumoniae (strain ATCC 700721 / MGH 78578)

Sub-pathway: L-isoleucine from 2-oxobutanoate
Step 2 of 4: Ketol-acid reductoisomerase (NADP(+)), gene ilvC (KPN78578_42210), UniProt A6TGG1, EC 1.1.1.86
  (2R)-2,3-dihydroxy-3-methylbutanoate + NADP(+) = (2S)-2-acetolactate + NADPH + H(+) [RHEA:22068]
  (2R,3R)-2,3-dihydroxy-3-methylpentanoate + NADP(+) = (S)-2-ethyl-2-hydroxy-3-oxobutanoate + NADPH + H(+) [RHEA:13493]
  Cofactors: Mg(2+)
  Function: Involved in the biosynthesis of branched-chain amino acids (BCAA). Catalyzes an alkyl-migration followed by a ketol-acid reduction of (S)-2-acetolactate (S2AL) to yield (R)-2,3-dihydroxy-isovalerate. In the isomerase reaction, S2AL is rearranged via a Mg-dependent methyl migration to produce 3-hydroxy-3-methyl-2-ketobutyrate (HMKB). In the reductase reaction, this 2-ketoacid undergoes a metal-dependent reduction by NADPH to yield (R)-2,3-dihydroxy-isovalerate.
  Evidence for the pathway: by sequence model
Step 3 of 4: Dihydroxy-acid dehydratase, gene ilvD (KPN78578_42180), UniProt A6TGF8, EC 4.2.1.9
  (2R)-2,3-dihydroxy-3-methylbutanoate => 3-methyl-2-oxobutanoate + H2O [RHEA:24809]
  (2R,3R)-2,3-dihydroxy-3-methylpentanoate => (S)-3-methyl-2-oxopentanoate + H2O [RHEA:27694]
  Cofactors: [2Fe-2S] cluster, Mg(2+)
  Evidence for the pathway: by sequence model

Pathway: L-isoleucine biosynthesis (amino-acid biosynthesis) in Klebsiella pneumoniae subsp. pneumoniae (strain ATCC 700721 / MGH 78578).
